Gene cluster studied by experiment.
Organism: Bacteroides cellulosilyticus
Genome: CP012801.1, 5620956-5634301
Loci: BcellWH2_04323-BcellWH2_04327
Evidence: RNA-Seq
PMID: 23976882+30674645

Genes in order:

BcellWH2_04323 (xynA), 1-2319 (-): CAZyme, GH10
BcellWH2_04324, 2352-3755 (-): hypothetical protein
BcellWH2_04325, 3771-5459 (-): SusD family protein
BcellWH2_04326, 5483-8635 (-): transporter, TC 1.B.14.6.1
BcellWH2_04327 (tmoS_24), 9243-13346 (+): transcription factor, HTH_AraC,HTH_AraC,HTH_AraC,DBD-SUPERFAMILY + 0036286,DBD-SUPERFAMILY + 0035607,DBD-SUPERFAMILY + 0035607

Name of this entry: xylan degradation locus of Bacteroides cellulosilyticus (PUL0263).